Disputable mechanisms of the addition of N2O to the CO2 pneumoperitoneum impact on adhesion formation
A surgical polypragmasy: Koninckx PR, Corona R, Timmerman D, Verguts J, Adamyan L. Peritoneal full-conditioning reduces postoperative adhesions and pain: a randomised controlled trial in deep endometriosis surgery. J Ovarian Res. 2013 Dec 11;6(1):90. Ospan A Mynbaev, et al. J Ovarian Res. 2014;7:29-29. PMC3984740, F1

Disputable mechanisms of the addition of N2O to the CO2 pneumoperitoneum impact on adhesion formation. A) Traditional mechanism of multiple severe adhesion formation, which is not related with N2O. B) The antiadhesiogenic impact of N2O. Metabolic pathways affected by N2O included interactions with the cobalt atom (Co), betaine, methyltransferase, methionine synthase with increased homocysteine (Hcys) and decreased methionine [,]. Then, several enzyme deficiencies can also be a pathway for decreased postsurgical adhesions such as acystathionine synthetase, tetrahydrofolate methyltransferase and 5,10-methylenetetrahydrofolate reductase (MTHFR), which catalyze the synthesis of cystathionine from Hcys [,] with subsequent increased cysteine concentration, which then results in weakened collagen cross-linking [] in the collagen network between fibroblasts; N2O induced-oxidative stress, DNA damage [] and apoptosis by caspase-3 activation [] in these virgin adhesion fibroblasts with increased genome instability. C) A possible mechanism of the adhesiogenic impact of N2O: The following changes are associated with increased Hcys concentration: shift of vascular endothelium surface from anti- to pro-coagulant status; reactivation of blood platelets; alterations of several intrinsic and extrinsic targets in the coagulation and fibrinolysis system with modification of the blood clot/fibrin clot structure; increased resistance of fibrin clot to fibrinolysis [] with increased adhesion formation potential.
